a cleaved type II arabinogalactan (cpd44181) in ModelSEED biochemistry

MetaCyc Cleaved-AGII

Formed in:
- H2O + an alpha-D-Galp-(1->3)-alpha-L-Araf-[arabinogalactan] <=> a cleaved type II arabinogalactan + alpha-D-Galp-(1->3)-L-Araf (rxn57115)
- H2O + a beta-L-Arap-(1->3)-alpha-L-Ara-[arabinogalactan] <=> a cleaved type II arabinogalactan + beta-L-Arap-(1->3)-L-Araf (rxn60528)